Pathway figure: Signaling pathway of PPARG
Paper: The roles of PPARγ and its agonists in autoimmune diseases: A comprehensive review. Yu Liu, et al. J Autoimmun. 2020 Sep;113:102510-102510. PMC7327470, F1
Text mining of the figure suggests these Homo sapiens genes: RXRB, RXRG, RXRA

Caption: Signaling pathway of PPARγ. PPARγ can be activated either by its ligands, which bind to the LBD domain, or by the kinase-mediated phosphorylation of its A/B domain. Primed PPARγ can recruit another nuclear receptor, retinoid X receptor (RXR), to form a heterodimer and then bind to the peroxisome proliferator response elements (PPREs) in the promoter regions of the target genes. PPARγ can also recruit coactivator proteins, such as peroxisome proliferator-activated receptor γ coactivator 1α (PGC-1α), or corepressor proteins, such as nuclear receptor corepressor 1 (NCoR1), to activate or repress the transcription of direct target genes in the absence of ligands.
